CooA regulon
Desulfovibrio vulgaris str. Miyazaki F, RegPrecise 3

Biological process: Carbon monoxide utilization
Regulator family: CRP
Regulator locus tag: DvMF_2234
Regulog: CooA - Desulfovibrionales
Regulator type: Transcription factor
Size: 2 genes in 1 operons
Method: comparative genomics reconstruction; positions are relative to the first gene's start codon

Regulated operons:
Operon cooS-cooC
  Site: TGTCGGCTAGCCGACA at -181 (score 6.2)
  cooS (DvMF_2233): Carbon monoxide dehydrogenase CooS subunit (EC 1.2.99.2)
  cooC (DvMF_2232): CO dehydrogenase accessory protein CooC (nickel insertion)
